YTHDC2
Type: protein
Organism: Homo sapiens
Identifier: Q9H6S0
Protein name: 3'-5' RNA helicase YTHDC2

Curated causal relations that act on it:
ATF2 (Cyclic AMP-dependent transcription factor ATF-2) increases the expression of YTHDC2 by transcriptional regulation.
  Evidence (PMID 24269672; Homo sapiens, lung adenocarcinoma cell line): Collectively, these data show that YTHDC2 plays an important role in tumor cells growth and activation/recruitment of c-Jun and ATF-2 to the YTHDC2 promoter is necessary for the transcription of YTHDC2, and that HDAC activity is required for the efficient expression of YTHDC2 in both of hepatocyte and HCC cells.